Relations of Homo sapiens TPRA1 in Comparative Toxicogenomics Database, through Pathway Commons
Gene-to-gene relations here were derived automatically, often by joining two papers through a shared chemical. They need not mean that one gene acts on the other.

TPRA1 has its expression controlled by NOG [PMID 27188386].
TPRA1 is affected by 2,3,7,8-tetrachlorodibenzodioxine [PMID 20106945, 21570461, 21632981, 22298810, 26159488]; 3,3',4,4',5-pentachlorobiphenyl [PMID 19692669]; Lactic Acid [PMID 30851411]; N(alpha)-methyl-L-tryptophan [PMID 31054353]; acrolein [PMID 32699268]; all-trans-retinoic acid [PMID 33167477]; alpha-pinene [PMID 32699268]; aristolochic acid A [PMID 33212167]; atrazine [PMID 22378314]; benzo[a]pyrene [PMID 20064835, 20106945, 21632981]; butanal [PMID 26079696]; cadmium atom [PMID 35301059]; diethylstilbestrol [PMID 36621641]; disodium selenite [PMID 18175754]; dorsomorphin [PMID 27188386]; doxorubicin [PMID 29803840]; ozone [PMID 32699268]; protein kinase inhibitor [PMID 28003376]; sulindac [PMID 11906190]; sunitinib [PMID 31533062]; temozolomide [PMID 31758290]; urethane [PMID 28818685]; valproic acid [PMID 26272509, 27188386]; volatile organic compound [PMID 32699268]; zoledronic acid [PMID 24714768].